COMMD10 (COMM domain containing 10)
Homo sapiens, CollecTRI2

Regulator class: candidate transcription cofactor
Content: signed links from curated resources and from text mining of abstracts (ExTRI2); counts in brackets are statements of an increase or a decrease

Repressed targets (1):
- IL1B (interleukin 1 beta): ExTRI2; PMID 30487795

Targets with no sign in the literature, given a positive sign by the database's default rules (1):
- RELA (RELA proto-oncogene, NF-kB subunit): ExTRI2; PMID 28817833
